A drug

[Efficacy]
  Digestant (enzyme)

This drug is Digestive enzyme preparation.
KEGG drug D08832
Also called: Berizym (TN)

[Classification]
  Therapeutic category of drugs in Japan > 2  Agents affecting individual organs > 23  Digestive organ agents > 233  Stomachics and digestives > 2331  Digestive enzymes
  Therapeutic category of drugs in Japan > 2  Agents affecting individual organs > 23  Digestive organ agents > 233  Stomachics and digestives > 2339  Others

[Comment]
  Therapeutic category: 2331 2339
  Product: D08832<JP>

[Cross-references]
  PubChem: 96025515
